Organism: Rhodococcus erythropolis (strain PR4 / NBRC 100887)

Member: Glucose-1-phosphate adenylyltransferase, gene glgC (RER_41600), UniProt C1A2N3, EC 2.7.7.27
  alpha-D-glucose 1-phosphate + ATP + H(+) = ADP-alpha-D-glucose + diphosphate [RHEA:12120]
  Function: Involved in the biosynthesis of ADP-glucose, a building block required for the elongation reactions to produce glycogen. Catalyzes the reaction between ATP and alpha-D-glucose 1-phosphate (G1P) to produce pyrophosphate and ADP-Glc.
  Evidence for the pathway: by sequence model

Pathway: glycogen biosynthesis (glycan biosynthesis) in Rhodococcus erythropolis (strain PR4 / NBRC 100887).
